A KEGG ortholog group

## Reactions catalysed
  Carbamoyl phosphate + N2-Succinyl-L-ornithine <=> Orthophosphate + N-Succinyl-L-citrulline (R08937)

## Functional classification
  KEGG Orthology (KO) > Not Included in Pathway or Brite > Unclassified: metabolism > Enzymes with EC numbers
  Enzymes > 2. Transferases > 2.1  Transferring one-carbon groups > 2.1.3  Carboxy- and carbamoyltransferases > 2.1.3.11  N-succinylornithine carbamoyltransferase

This ortholog is N-succinyl-L-ornithine transcarbamylase.
KEGG ortholog K13043
Symbol: argF
EC: 2.1.3.11

## References
  Shi D et al. A single mutation in the active site swaps the substrate specificity of N-acetyl-L-ornithine transcarbamylase and N-succinyl-L-ornithine transcarbamylase. Protein Sci 16:1689-99 (2007) doi:10.1110/ps.072919907
